MNXR166096: N-acetyl-beta-glucosaminyl-glycoprotein 4-beta-N-acetylgalactosaminyltransferase

Reaction: UDP-N-acetyl-alpha-D-galactosamine + an N-acetyl-beta-D-glucosaminyl derivative = UDP + an N-acetyl-beta-D-galactosaminyl-(1->4)-N-acetyl-beta-D-glucosaminyl derivative
Not balanced or not checked.
Compounds:
- UDP-N-acetyl-alpha-D-galactosamine (MNXM1100890; chebi:67138), C17H25N3O17P2, charge -2, SMILES CC(=O)N[C@H]1[C@@H](OP(=O)([O-])OP(=O)([O-])OC[C@H]2O[C@@H](N3C=CC(=O)NC3=O)[C@H](O)[C@@H]2O)O[C@H](CO)[C@H](O)[C@@H]1O
- an N-acetyl-beta-D-glucosaminyl derivative (MNXM731263; chebi:61631), C8H14NO6*, charge 0, SMILES [*]O[C@@H]1O[C@H](CO)[C@@H](O)[C@H](O)[C@H]1NC(C)=O
- UDP (MNXM1102128; chebi:58223), C9H11N2O12P2, charge -3, SMILES O=C1C=CN([C@@H]2O[C@H](COP(=O)([O-])OP(=O)([O-])[O-])[C@@H](O)[C@H]2O)C(=O)N1
- an N-acetyl-beta-D-galactosaminyl-(1->4)-N-acetyl-beta-D-glucosaminyl derivative (MNXM742146; chebi:138027), C16H27N2O11*, charge 0, SMILES [*]O[C@@H]1O[C@H](CO)[C@@H](O[C@@H]2O[C@H](CO)[C@H](O)[C@H](O)[C@H]2NC(C)=O)[C@H](O)[C@H]1NC(C)=O
EC numbers: 2.4.1.244 (N-acetyl-beta-glucosaminyl-glycoprotein 4-beta-N-acetylgalactosaminyltransferase)

The same reaction in each source database:
- Rhea 20493: an N-acetyl-beta-D-glucosaminyl derivative + UDP-N-acetyl-alpha-D-galactosamine = an N-acetyl-beta-D-galactosaminyl-(1->4)-N-acetyl-beta-D-glucosaminyl derivative + UDP + H(+)
